Rpl35 (MGI:MGI:1913739 )
GO-CAM causal activity model. Organism: Mus musculus.
Gene products: Rpl35, Ypel4

Activities:
1. protein binding, enabled by Rpl35 [physical interaction: PMID 34354145]
   input: Ypel4 [PMID 34354145]